A drug

## Properties
* Formula: C19H27N5O4. HCl
* Exact mass: 425.1830
* Mol weight: 425.91

## Efficacy
* Antidysuria, Antihypertensive, alpha1-Adrenergic receptor antagonist

## Targets
* ADRA1A

## Pathways of the targets
* cGMP-PKG signaling pathway (hsa04022)
* Neuroactive ligand-receptor interaction (hsa04080)
* Vascular smooth muscle contraction (hsa04270)

## Metabolism
* Enzyme: CYP3A4

## Interactions
* Drug interaction

## Class
* Cardiovascular agent
* DG01466  Adrenergic receptor antagonist
* DG01465  alpha-Adrenergic receptor antagonist
* DG01457  alpha1-Adrenergic receptor antagonist
* Metabolizing enzyme substrate
* DG01633  CYP3A/CYP3A4 substrate
* DG02913  CYP3A4 substrate

Name of this drug: Alfuzosin hydrochloride (JAN/USAN)
KEGG drug D01692
Also called: Uroxatral (TN)

## Classification
* Anatomical Therapeutic Chemical (ATC) classification > G GENITO URINARY SYSTEM AND SEX HORMONES > G04 UROLOGICALS > G04C DRUGS USED IN BENIGN PROSTATIC HYPERTROPHY > G04CA Alpha-adrenoreceptor antagonists > G04CA01 Alfuzosin
* USP drug classification > Genitourinary Agents > Benign Prostatic Hypertrophy Agents > Alfuzosin
* Drug groups > Cardiovascular agent > DG01466  Adrenergic receptor antagonist > DG01465  alpha-Adrenergic receptor antagonist > DG01457  alpha1-Adrenergic receptor antagonist > DG00489  Alfuzosin
* Drug groups > Metabolizing enzyme substrate > DG01633  CYP3A/CYP3A4 substrate > DG02913  CYP3A4 substrate > DG00489  Alfuzosin
* Target-based classification of drugs > G Protein-coupled receptors > Rhodopsin family > Adrenaline > ADRA1A
* New drug approvals in the USA [br08319.html] > New molecular entities and new therapeutic biological products
* New drug approvals in the USA, Europe and Japan [br08328.html] > Approval dates by FDA, EMA and PMDA
* Drug metabolizing enzymes and transporters [br08309.html] > Drug metabolizing enzymes

## Comment
* Prazosin derivative
* ATC code: G04CA01
* Chemical structure group: DG00489
* Product (DG00489): D01692<US>

## Cross-references
* CAS: 81403-68-1
* PubChem: 7848755
* ChEBI: 32286
* LigandBox: D01692
* NIKKAJI: J346.511J
